A mathematical model


Rules and equations
- d(z)/dt = (-z + p(t)) / tau
- aveVE = 
- inputse = 
- inputsi = 
- LFP = aveVE
- aveSE = inputse
- aveSI = inputsi
- per_input = Ie(t, Ampe, z)
- t = time

Functions
- max(x, y) = {x if x > y; otherwise y}
- min(x, y) = {x if x < y; otherwise y}
- heav(x) = {0 if x < 0; 0.5 if x = 0; 1 if x > 0}
- mod(x, y) = {x - y * ceiling(x / y) if x < 0 xor y < 0; otherwise x - y * floor(x / y)}
- PO(t, d) = heav(d - t)
- P(t, per) = PO(mod(t, per))
- Ie(t, Ampe, z) = Ampe * z
- Ii(t, Ampi, z) = Ampi * z
- ki(x, tmaxi, vsi, vti) = tmaxi / (1 + exp((-(x - vti)) / vsi))
- ke(y, tmaxe, vse, vte) = tmaxe / (1 + exp((-(y - vte)) / vse))
- mlinf(v, vlth, vshp) = 1 / (1 + exp((-(v - vlth)) / vshp))
- ica(v, eca, gca, vlth, vshp) = gca * mlinf(v, vlth, vshp) * (v - eca)
- iahp(ca, v, ek, gahp, kd) = gahp * ca / (ca + kd) * (v - ek)
- alpham(v, V) = 0.1 * (V + 35) / (1 - exp((-(V + 35)) / 10))
- betam(v, V) = 4 * exp((-(V + 60)) / 18)
- Minf(v, V) = alpham(v, V) / (alpham(v, V) + betam(v, V))
- alphah(v, V) = 0.07 * exp((-(V + 58)) / 20)
- betah(v, V) = 1 / (1 + exp((-(V + 28)) / 10))
- Hinf(v, V) = alphah(v, V) / (alphah(v, V) + betah(v, V))
- tauH(v, V) = 1 / (alphah(v, V) + betah(v, V))
- alphan(v, V) = 0.01 * (V + 34) / (1 - exp((-(V + 34)) / 10))
- betan(v, V) = 0.125 * exp((-(V + 44)) / 80)
- Ninf(v, V) = alphan(v, V) / (alphan(v, V) + betan(v, V))
- tauN(v, V) = 1 / (alphan(v, V) + betan(v, V))

Parameters
gKLe = 0.12; gNaL = 0.017; gKLi = 0.15; gK = 9; gNa = 35; ENa = 55; EK = -90; gei = 0.5; gie = 0.7; gee = 0.05; gii = 0.1; sige = 1.2
sigi = 1.2; phi = 5; vsyni = -75; vti = 2; vsi = 5; alphai = 5; betai = 0.1; tmaxi = 1; vsyne = 0; vte = 2; vse = 5; alphae = 1.1
betae = 0.19; tmaxe = 1; vlth = -25; vshp = 5; I0 = 0.8; I1 = 1; Ampe = 90; Ampi = 50; d = 1; per = 25; tau = 20; kd = 30
Eca = 120; alpha = 0.002; tauca = 80; gca = 1; gahp = 5; z = 0

This is WBperiodic.ode (SBML model, repository matthiaskoenig/sbmlutils).



XPP model
This model was converted from XPP ode format to SBML using sbmlutils-0.1.5a6.
# Wang-Buzsaki neuron network with 50E-cells and 20I-cells with all-to-all # connectivity with heterogeneity with periodic input for 1 sec # table Ir % 50 0 49 ran(1)*0.5 @ autoeval=0 wiener ze[0..49] wiener zi[0..19] # # Parameters used p gKLe=0.12, gNaL=0.017, gKLi=0.15 p gK=9.0, gNa=35.0 p ENa=55.0, EK=-90.0 p gei=0.5, gie=0.7, gee=0.05, gii=0.1 p sige=1.2, sigi=1.2 p phi=5.0 p vsyni=-75,vti=2,vsi=5,alphai=5,betai=.1,tmaxi=1 p vsyne=0,vte=2,vse=5,alphae=1.1,betae=.19,tmaxe=1 p vlth=-25,vshp=5 # # Tonic input description and parameters Iapp[0..49]=I0+I1*Ir([j]) p I0=0.8,I1=1 # # Periodic Input Descriptions PO(t)=heav(d-t) P(t)=PO(mod(t,per)) p Ampe=90,Ampi=50,d=1,per=25,tau=20 z'=(-z+p(t))/tau Ie(t)=Ampe*z Ii(t)=Ampi*z # aveVE=(sum(0,49)of(shift(Ve0,i')))/50 inputse=sum(0,49)of(shift(se0,i'))/50 inputsi=sum(0,19)of(shift(si0,i'))/20 # # ODEs for e-cells Ve[0..49]'=Iapp[j]+Ie(t)-gKLe*(Ve[j]-EK)-gNaL*(Ve[j]-ENa)-gNa*(Minf(ve[j])^3)*he[j]*(Ve[j]-ENa)-gK*(ne[j]^4)*(Ve[j]-EK)-gie*inputsi*(Ve[j]-Vsyni)-gee*inputse*(Ve[j]-Vsyne)-ica(ve[j])-iahp(ca[j],ve[j])+sige*ze[j] he[0..49]'=phi*(Hinf(ve[j])-he[j])/tauH(ve[j]) ne[0..49]'=phi*(Ninf(ve[j])-ne[j])/tauN(ve[j]) se[0..49]'=alphae*ke(ve[j])*(1-se[j])-betae*se[j] # # ODEs for i-cells Vi[0..19]'=Ii(t)-gKLi*(Vi[j]-EK)-gNaL*(Vi[j]-ENa)-gNa*(Minf(vi[j])^3)*hi[j]*(Vi[j]-ENa)-gK*(ni[j]^4)*(Vi[j]-EK)-gei*inputse*(Vi[j]-Vsyne)-gii*inputsi*(Vi[j]-Vsyni)+sigi*zi[j] hi[0..19]'=phi*(Hinf(vi[j])-hi[j])/tauH(vi[j]) ni[0..19]'=phi*(Ninf(vi[j])-ni[j])/tauN(vi[j]) si[0..19]'=alphai*ki(vi[j])*(1-si[j])-betai*si[j] # ki(x)=tmaxi/(1+exp(-(x-vti)/vsi)) ke(y)=tmaxe/(1+exp(-(y-vte)/vse)) # #spike frequency adaptation description with parameters # calcium mlinf(v)=1/(1+exp(-(v-vlth)/vshp)) ica(v)=gca*mlinf(v)*(v-eca) ca[0..49]'=(-alpha*ica(ve[j])-ca[j]/tauca) # k-ca iahp(ca,v)=gahp*(ca/(ca+kd))*(v-ek) p kd=30, Eca=120 p alpha=.002, tauca=80, gca=1, gahp=5 # # alpham(v)=0.1*(V+35.0)/(1.0-exp(-(V+35.0)/10.0)) betam(v)=4.0*exp(-(V+60.0)/18.0) Minf(v)=alpham(v)/(alpham(v)+betam(v)) # alphah(v)= 0.07*exp(-(V+58.0)/20.0) betah(v)=1.0/(1.0+exp(-(V+28.0)/10.0)) Hinf(v)=alphah(v)/(alphah(v)+betah(v)) tauH(v)=1.0/(alphah(v)+betah(v)) # alphan(v)=0.01*(V+34.0)/(1.0-exp(-(V+34.0)/10.00)) betan(v)=0.125*exp(-(V+44.0)/80.0) Ninf(v)=alphan(v)/(alphan(v)+betan(v)) tauN(v)=1.0/(alphan(v)+betan(v)) # # Initial conditions init Ve[0..49]=-64 init he[0..49]=0.78 init ne[0..49]=0.09 init Vi[0..19]=-64 init hi[0..19]=0.78 init ni[0..19]=0.09 # # Creating some auxiliary variables aux LFP=aveVE aux aveSE=inputse aux aveSI=inputsi aux per_input=Ie(t) # # Numerics description @ XP=T @ YP=LFP @ autoeval=0 @ TOTAL=1400,trans=400 @ nOut=10 @ DT=0.01,bound=100000,maxstor=1000000 @ METH=euler @ TOLER=0.00001 @ XLO=0.0, XHI=30.0, YLO=-90.0, YHI=30.0 done
This file has been produced by sbmlutils.
Copyright © 2017 Matthias Koenig
Redistribution and use of any part of this model, with or without modification, are permitted provided that the following conditions are met:
Redistributions of this SBML file must retain the above copyright notice, this list of conditions and the following disclaimer.
Redistributions in a different form must reproduce the above copyright notice, this list of conditions and the following disclaimer in the documentation and/or other materials provided with the distribution.